A compound

Properties:
* Formula: C29H48O
* Exact mass: 412.3705
* Mol weight: 412.69

Classification:
* Lipids > ST  Sterol lipids > ST01 Sterols > ST0104 Stigmasterols and C24-ethyl derivatives
* Phytochemical compounds > Terpenoids > Steroids > Stigmastane

The compound described above: alpha-Spinasterol
KEGG compound C08840
Also called: Spinasterol

Cross-references:
* CAS: 481-18-5
* PubChem: 11033
* ChEBI: 10333 173035
* LIPIDMAPS: LMST01040126
* KNApSAcK: C00003673
* J-GLOBAL: J389.542D J5.775D
